phenyl di-n-pentylphosphinate
Homo sapiens, Comparative Toxicogenomics Database, MeSH C057114

Phenyl di-n-pentylphosphinate binds to protein:
- DDC, GAD1, GAD2, HDC (PMID 35151785)

Interactions in context:
- phenyl di-n-pentylphosphinate binds to [DDC protein binds to Pyridoxal Phosphate] (PMID 35151785)
- phenyl di-n-pentylphosphinate binds to [GAD1 protein binds to Pyridoxal Phosphate] (PMID 35151785)
- phenyl di-n-pentylphosphinate binds to [GAD2 protein binds to Pyridoxal Phosphate] (PMID 35151785)
- phenyl di-n-pentylphosphinate binds to [HDC protein binds to Pyridoxal Phosphate] (PMID 35151785)
